# cholate:CoA ligase (AMP-forming)
KEGG reaction R02794

Equation
ATP + Cholic acid + CoA <=> AMP + Diphosphate + Choloyl-CoA

Compounds
  ATP (C00002, C10H16N5O13P3)
  CoA (C00010, C21H36N7O16P3S)
  Diphosphate (C00013, H4P2O7)
  AMP (C00020, C10H14N5O7P)
  Cholic acid (C00695, C24H40O5)
  Choloyl-CoA (C01794, C45H74N7O20P3S)

Substrate-product pairs
  CoA / Choloyl-CoA (RC00004)
  Cholic acid / Choloyl-CoA (RC00014)

Pathways
  Primary bile acid biosynthesis (map00120)
  Metabolic pathways (map01100)

Modules
  Conjugated bile acid biosynthesis, cholate => taurocholate/glycocholate (M00106)

Enzymes
  cholate---CoA ligase (EC 6.2.1.7)

Orthologs
  solute carrier family 27 (fatty acid transporter), member 5 (SLC27A5, FATP5, K08748): human SLC27A5

Cross-references
  RHEA: 23535
